# 1'-Hydroxy-gamma-carotene glucoside
KEGG compound C15861

[Properties]
- Formula: C46H68O6
- Exact mass: 716.5016
- Mol weight: 717.03

[Reactions]
- 1'-Hydroxy-gamma-carotene <=> 1'-Hydroxy-gamma-carotene glucoside (R07546)
- 1'-Hydroxy-gamma-carotene glucoside <=> 1'-Hydroxy-gamma-carotene glucoside ester (R07547)

[Pathways]
- Carotenoid biosynthesis (map00906)
- Biosynthesis of secondary metabolites (map01110)

[Classification]
- Lipids > PR  Prenol lipids > PR01 Isoprenoids > PR0107 C40 isoprenoids (tetraterpenes)

[Cross-references]
- PubChem: 47205181
- LIPIDMAPS: LMPR01070538
- NIKKAJI: J659.448D
